Relations of Homo sapiens ZNF517 in Comparative Toxicogenomics Database, through Pathway Commons

ZNF517 is affected by 2-palmitoylglycerol [PMID 37199045]; Arsenic [PMID 25304211]; aristolochic acid A [PMID 33212167]; benzo[e]pyrene [PMID 30157460]; cadmium atom [PMID 35301059]; methapyrilene [PMID 30157460]; sunitinib [PMID 31533062]; urethane [PMID 28818685]; valproic acid [PMID 29154799].